DEDD: innate immunity interactions
Curated in InnateDB. Organism: Homo sapiens.

APP physically associates with DEDD (physical association). protein array, PMID 21832049